Organism: Pseudomonas aeruginosa UCBPP-PA14
EC: 2.7.4.22
Copies in the complex: 6

Function:
Catalyzes the reversible phosphorylation of UMP to UDP.

Reactions catalysed:
Uridine 5'-monophosphate + Adenosine triphosphate => Adenosine diphosphate + Uridine 5'-diphosphate

Enzyme or complex: UMP kinase (Uridylate kinase, pyrH, UniProt Q02RC6)